AIMP1: pathway-derived functional interactions
Reactome functional interaction network. Organism: Homo sapiens.

- AIMP1 is acted on by [activation] KIT, KITLG.
- AIMP1 is acted on by [catalysis] MAPK1, MAPK3.
- AIMP1 is functionally linked, without direction, to [same complex] AIMP2, DARS1, EEF1E1, EPRS1, IARS1, KARS1, LARS1, MARS1, QARS1, RARS1.